plasmin (EC 3.4.21.7): catalytic mechanism

Human Plasminogen is a serine protease, a member of the Trypsin superfamily. It is a zymogen that can be activated to give the serine protease plasmin. Plasmin hydrolyses fibrin and dissolves blood clots. Plasmin has broad specificity but preferentially cleaves Lys-Xaa to Arg-Xaa amide bonds and can not directly catalyse proteolytic activation of plasminogen - it activates activators instead. Under physiological conditions, activation is mediated by limited proteolysis carried out by urokinase and tissue-type plasminogen activator. Like most zymogens, plasminogen has an activation loop which is proteolytically cleaved between Arg 561 and Val 562 when the protein is activated, resulting in conformational changes, including formation of a new solvent-inaccessible salt bridge and a functional active site. Plasminogen activation is known to play a role in the activation of metalloproteinases and lipoxygenase and is linked to many physiological and pathological processes involved in cell migration such as cancer metastasis, angiogenesis, ovum maturation, embryogenesis, wound healing and pathogen invasion. The PDB code 1qrz refers to the inactive precursor plasminogen, which is activated by cleavage leading to the opening of the active site. The specificity pocket is similar to that of trypsin, with plasmin showing a preference for cleavage after aliphatic basic residues such as Lysine and Arginine.
Reference protein: Plasminogen, PLG (P00747) of Homo sapiens (Human)
Reaction: water (CHEBI:15377) + L-arginyl-L-amino acid (CHEBI:134262) => L-arginine (CHEBI:16467) + alpha-amino acid (CHEBI:33704)

Catalytic residues:
- Gly761 (Gly742 in PDB 1qrz chain A, CATH 2.40.10.10), main-N: electrostatic stabiliser
- His622 (His603 in PDB 1qrz chain A, CATH 2.40.10.10): proton shuttle (general acid/base)
- Asp665 (Asp646 in PDB 1qrz chain A, CATH 2.40.10.10): electrostatic stabiliser, modifies pKa
- Ser760 (Ser741 in PDB 1qrz chain A, CATH 2.40.10.10): covalent catalysis, proton shuttle (general acid/base)

Mechanism proposal 1 (rating 3 of 3): The reaction proceeds by initial nucleophilic attack on the peptide bond by Ser 741, activated by deprotonation by His 603. This leads to the formation of a tetrahedral intermediate, stabilised by Ser 741 and Gly 742. Subsequent collapse of this intermediate, assisted by protonation of the leaving group by His 603 and Asp 646 leads to an acyl enzyme intermediate. Activation of a water molecule by His 603 and Asp 646 allows this intermediate to by hydrolysed, resulting in the reformation of the catalytically active Serine residue and the release of the product.
Step 1. 
References: Human plasminogen catalytic domain undergoes an unusual conformational change upon activation (PMID:10656799); A unique proteolytic fragment of human fibrinogen containing the A alpha COOH-terminal domain of the native molecule. (PMID:2143188); Protease Nexin-1 Inhibits Plasminogen Activation-induced Apoptosis of Adherent Cells (PMID:14699093); Crystal Structure of the Proenzyme Domain of Plasminogen†,‡ (PMID:10460175); Guiding a docking mode by phage display: selection of correlated mutations at the staphylokinase-plasmin interface (PMID:10390345); The ternary microplasmin–staphylokinase–microplasmin complex is a proteinase–cofactor–substrate complex in action (PMID:9783753); Characterization of Lys-698 to met substitution in human plasminogen catalytic domain (PMID:15211511); Structural Elements That Govern the Substrate Specificity of the Clot-dissolving Enzyme Plasmin (PMID:12080056); The plasmin–antiplasmin system: structural and functional aspects (PMID:21136135); Plasminogen Substrate Recognition by the Streptokinase-Plasminogen Catalytic Complex Is Facilitated by Arg253, Lys256, and Lys257 in the Streptokinase -Domain and Kringle 5 of the Substrate (PMID:19473980); Small-molecule modulators of zymogen activation in the fibrinolytic and coagulation systems (PMID:20718867); The structure of Human Microplasmin in Complex with Textilinin-1, an Aprotinin-like Inhibitor from the Australian Brown Snake (PMID:23335990); Crystal Structures of Prethrombin-2 Reveal Alternative Conformations under Identical Solution Conditions and the Mechanism of Zymogen Activation (PMID:22049947); Allostery in trypsin-like proteases suggests new therapeutic strategies (PMID:21726912); The crystal structure of the zymogen catalytic domain of complement protease C1r reveals that a disruptive mechanical stress is required to trigger activation of the C1 complex (PMID:11823416)
